Disks large homolog 4 (gene DLG4, UniProt P78352, HMDBP01638, locus 17p13.1); also called PSD-95, Postsynaptic density protein 95, SAP-90, SAP90, Synapse-associated protein 90

Organism: Homo sapiens
Type: enzyme
Location: Cell membrane; Peripheral membrane protein; Cell junction; Cell junction; Cell junction; synapse; synapse; synapse; postsynaptic cell membrane; postsynaptic density; synaptosome
General function: Involved in protein binding
Specific function: Interacts with the cytoplasmic tail of NMDA receptor subunits and shaker-type potassium channels. Required for synaptic plasticity associated with NMDA receptor signaling. Overexpression or depletion of DLG4 changes the ratio of excitatory to inhibitory synapses in hippocampal neurons. May reduce the amplitude of ACCN3 acid-evoked currents by retaining the channel intracellularly. May regulate the intracellular trafficking of ADR1B
Domains: SH3_1 (PF00018), PDZ (PF00595), Guanylate_kin (PF00625), MAGUK_N_PEST (PF10608), PDZ_assoc (PF10600)

Associated metabolites
Guanidine (PMID 17139284, 17016423, 10592235); Guanosine monophosphate (PMID 17139284, 17016423, 10592235)

Gene Ontology
Function: binding; protein binding

References
PMID 14702039, PMID 17053785, PMID 10725395, PMID 9286702, PMID 10582582, PMID 7477295, PMID 9278515, PMID 10859302, PMID 12151521, PMID 16630835, PMID 19118189, PMID 11744724